Organism: Escherichia coli O1:K1 / APEC

Member: 8-amino-7-oxononanoate synthase, gene bioF (Ecok1_06640), UniProt A1A918, EC 2.3.1.47
  6-carboxyhexanoyl-[ACP] + L-alanine + H(+) = (8S)-8-amino-7-oxononanoate + holo-[ACP] + CO2 [RHEA:42288]
  Cofactors: pyridoxal 5'-phosphate
  Function: Catalyzes the decarboxylative condensation of pimeloyl-[acyl-carrier protein] and L-alanine to produce 8-amino-7-oxononanoate (AON), [acyl-carrier protein], and carbon dioxide.
  Evidence for the pathway: by sequence model
Member: Pimeloyl-[acyl-carrier protein] methyl ester esterase, gene bioH (Ecok1_33820), UniProt A1AGT6, EC 3.1.1.85
  6-carboxyhexanoyl-[ACP] methyl ester + H2O = 6-carboxyhexanoyl-[ACP] + methanol + H(+) [RHEA:42700]
  Location: Cytoplasm
  Evidence for the pathway: by sequence model

Sub-pathway: biotin from 7,8-diaminononanoate
Step 2 of 2: Biotin synthase, gene bioB (Ecok1_06630), UniProt A1A917, EC 2.8.1.6
  (4R,5S)-dethiobiotin + (sulfur carrier)-SH + 2 reduced [2Fe-2S]-[ferredoxin] + 2 S-adenosyl-L-methionine = (sulfur carrier)-H + biotin + 2 5'-deoxyadenosine + 2 L-methionine + 2 oxidized [2Fe-2S]-[ferredoxin] [RHEA:22060]
  Cofactors: [4Fe-4S] cluster, [2Fe-2S] cluster
  Function: Catalyzes the conversion of dethiobiotin (DTB) to biotin by the insertion of a sulfur atom into dethiobiotin via a radical-based mechanism.
  Evidence for the pathway: by sequence model

Pathway: biotin biosynthesis (cofactor biosynthesis) in Escherichia coli O1:K1 / APEC.
